Curated chemical-gene interactions, Comparative Toxicogenomics Database
Organism: Rattus norvegicus

The compound results in increased expression of mRNA:
- Mir125b1, Mir1306, Mir185, Mir196a1, Mir204, Mir207, Mir211, Mir296, Mir297, Mir3099, Mir30c1, Mir3102, Mir3558, Mir3584, Mir3588, Mir365b, Mir483, Mir494, Mir6216, Mir664-2, Mir667, Mir743b, Mir760, Rap1a (PMID 32864822)

The compound results in increased expression of protein:
- Ccl2, CKMB, Il1b, Il6, Ldha, Nppb, Tnf, Tnnt2 (PMID 36740146)
- Rap1a (PMID 32864822)

The compound results in decreased expression of mRNA:
- Mir100, Mir152, Mir181c, Mir195, Mir199a2, Mir208b, Mir22, Mir26b (PMID 32864822)
- Rnf10 (PMID 36740146)

The compound results in increased phosphorylation of protein:
- Braf, Mapk1, Mapk3 (PMID 32864822)
- Rela (PMID 36740146)

The compound results in decreased expression of protein:
- Meox2, Rnf10 (PMID 36740146)

Interactions in context:
- MIR22 mRNA inhibits the reaction [the compound results in increased phosphorylation of BRAF protein] (PMID 32864822)
- Rutin inhibits the reaction [the compound results in increased phosphorylation of BRAF protein] (PMID 32864822)
- RNF10 inhibits the reaction [the compound results in increased expression of CCL2 protein] (PMID 36740146)
- RNF10 inhibits the reaction [the compound results in increased expression of IL1B protein] (PMID 36740146)
- MIR22 mRNA inhibits the reaction [the compound results in increased phosphorylation of MAPK1 protein] (PMID 32864822)
- Rutin inhibits the reaction [the compound results in increased phosphorylation of MAPK1 protein] (PMID 32864822)
- MIR22 mRNA inhibits the reaction [the compound results in increased phosphorylation of MAPK3 protein] (PMID 32864822)
- Rutin inhibits the reaction [the compound results in increased phosphorylation of MAPK3 protein] (PMID 32864822)
- RNF10 inhibits the reaction [the compound results in decreased expression of MEOX2 protein] (PMID 36740146)
- Rutin inhibits the reaction [the compound results in decreased expression of MIR100 mRNA] (PMID 32864822)
- Rutin inhibits the reaction [the compound results in increased expression of MIR125B1 mRNA] (PMID 32864822)
- Rutin inhibits the reaction [the compound results in increased expression of MIR1306 mRNA] (PMID 32864822)
- Rutin inhibits the reaction [the compound results in decreased expression of MIR152 mRNA] (PMID 32864822)
- Rutin inhibits the reaction [the compound results in decreased expression of MIR181C mRNA] (PMID 32864822)
- Rutin inhibits the reaction [the compound results in increased expression of MIR185 mRNA] (PMID 32864822)
- Rutin inhibits the reaction [the compound results in decreased expression of MIR195 mRNA] (PMID 32864822)
- Rutin inhibits the reaction [the compound results in increased expression of MIR196A1 mRNA] (PMID 32864822)
- Rutin inhibits the reaction [the compound results in decreased expression of MIR199A2 mRNA] (PMID 32864822)
- Rutin inhibits the reaction [the compound results in increased expression of MIR204 mRNA] (PMID 32864822)
- Rutin inhibits the reaction [the compound results in increased expression of MIR207 mRNA] (PMID 32864822)
- Rutin inhibits the reaction [the compound results in decreased expression of MIR208B mRNA] (PMID 32864822)
- Rutin inhibits the reaction [the compound results in increased expression of MIR211 mRNA] (PMID 32864822)
- MIR22 mRNA inhibits the reaction [the compound results in increased expression of RAP1A protein] (PMID 32864822)
- Rutin inhibits the reaction [the compound results in decreased expression of MIR22 mRNA] (PMID 32864822)
- Rutin inhibits the reaction [the compound results in decreased expression of MIR26B mRNA] (PMID 32864822)
- Rutin inhibits the reaction [the compound results in increased expression of MIR296 mRNA] (PMID 32864822)
- Rutin inhibits the reaction [the compound results in increased expression of MIR297 mRNA] (PMID 32864822)
- Rutin inhibits the reaction [the compound results in increased expression of MIR3099 mRNA] (PMID 32864822)
- Rutin inhibits the reaction [the compound results in increased expression of MIR30C1 mRNA] (PMID 32864822)
- Rutin inhibits the reaction [the compound results in increased expression of MIR3102 mRNA] (PMID 32864822)
- Rutin inhibits the reaction [the compound results in increased expression of MIR3558 mRNA] (PMID 32864822)
- Rutin inhibits the reaction [the compound results in increased expression of MIR3584 mRNA] (PMID 32864822)
- Rutin inhibits the reaction [the compound results in increased expression of MIR3588 mRNA] (PMID 32864822)
- Rutin inhibits the reaction [the compound results in increased expression of MIR365B mRNA] (PMID 32864822)
- Rutin inhibits the reaction [the compound results in increased expression of MIR483 mRNA] (PMID 32864822)
- Rutin inhibits the reaction [the compound results in increased expression of MIR494 mRNA] (PMID 32864822)
- Rutin inhibits the reaction [the compound results in increased expression of MIR6216 mRNA] (PMID 32864822)
- Rutin inhibits the reaction [the compound results in increased expression of MIR664-2 mRNA] (PMID 32864822)
- Rutin inhibits the reaction [the compound results in increased expression of MIR667 mRNA] (PMID 32864822)
- Rutin inhibits the reaction [the compound results in increased expression of MIR743B mRNA] (PMID 32864822)
- Rutin inhibits the reaction [the compound results in increased expression of MIR760 mRNA] (PMID 32864822)
- Rutin inhibits the reaction [the compound results in increased expression of RAP1A mRNA] (PMID 32864822)
- Rutin inhibits the reaction [the compound results in increased expression of RAP1A protein] (PMID 32864822)
- RNF10 inhibits the reaction [the compound results in increased phosphorylation of RELA protein] (PMID 36740146)
- RNF10 inhibits the reaction [the compound results in increased expression of TNF protein] (PMID 36740146)

Effects on cell and tissue processes:
- MIR22 mRNA inhibits the reaction [the compound results in increased apoptotic process], in Myocytes, Cardiac, Cell Line (PMID 32864822)
- the compound results in increased apoptotic process, in Myocytes, Cardiac, Cell Line (PMID 32864822)
- Rutin inhibits the reaction [the compound results in increased apoptotic process], in Myocytes, Cardiac, Cell Line (PMID 32864822)
- MIR22 mRNA inhibits the reaction [[the compound affects reactive oxygen species metabolic process] which results in increased abundance of Reactive Oxygen Species], in Myocytes, Cardiac, Cell Line (PMID 32864822)
- the compound affects reactive oxygen species metabolic process, in Myocytes, Cardiac, Cell Line (PMID 32864822)
- [the compound affects reactive oxygen species metabolic process] which results in increased abundance of Reactive Oxygen Species, in Myocytes, Cardiac, Cell Line (PMID 32864822)
- Rutin inhibits the reaction [[the compound affects reactive oxygen species metabolic process] which results in increased abundance of Reactive Oxygen Species], in Myocytes, Cardiac, Cell Line (PMID 32864822)
- the compound affects regulation of heart rate, in Heart (PMID 32864822)
- Rutin inhibits the reaction [the compound affects regulation of heart rate], in Heart (PMID 32864822)
- the compound results in increased transcription factor AP-1 complex, in Heart (PMID 36740146)
- RNF10 inhibits the reaction [the compound results in increased transcription factor AP-1 complex], in Heart (PMID 36740146)

Compound: pirarubicin (MeSH C027260)
